SHH
Type: protein
Organism: Homo sapiens
Identifier: Q15465
Protein name: Sonic hedgehog protein

Curated causal relations that act on it:
CDO1 (Cysteine dioxygenase type 1) up-regulates SHH by binding.
  Evidence (PMID 16647304; Homo sapiens, muscle): Cdo and boc bind shh through a high-affinity interaction with a specific fibronectin repeat that is essential for activity. We propose a model where cdo and boc enhance shh signaling within its target field.

DISP1 (Protein dispatched homolog 1) up-regulates the activity of SHH by binding.
  Evidence (PMID 22902404; Homo sapiens, HEK-293 cell): We show that the vertebrate homologue, dispatched-a (dispa) interacts with human sonic hedgehog (hshh) via its cholesterol anchor, and that this interaction is necessary for hshh secretion. binding to dispa is necessary but not sufficient for hshh secretion

GPC6 (Glypican-6) up-regulates the activity of SHH by binding.
  Evidence (PMID 31756413; Homo sapiens): Based on results from in vitro experiments, we had previously proposed that GPC6 stimulates Hh signaling by interacting with Hh and Patched1 (Ptc1), and facilitating/stabilizing their interaction.

HHAT (Protein-cysteine N-palmitoyltransferase HHAT) up-regulates SHH by palmitoylation.
  Evidence (PMID 18534984; Homo sapiens): Both the shh precursor and mature protein are n-palmitoylated by hhatn-palmitoylation of cys-24 by hhat is required for n-product multimerization and full activity
  Evidence (PMID 15075292; Homo sapiens): Our molecular analysis of knockout mice deficient in skn, the murine homolog of the drosophila ski gene, which catalyzes hh palmitoylation, and gene-targeted mice producting a non palmitoylated form of shh indicates that hh palmitoylation is essential for its activity as well as the generation of a protein gradient in the developing embryos

RORA (Nuclear receptor ROR-alpha) increases the expression of SHH by transcriptional regulation.
  Evidence (PMID 19381306; Mus musculus, cerebellar Purkinje cell): RORα regulates the expression of several genes in Purkinje cells. RORα becomes highly expressed in postmitotic Purkinje cells. It regulates their maturation, particularly dendritic differentiation. Dendritogenesis and the expression of several genes, including Shh, Itpr1, Pcp4, Calb1, Pcp2, and Slc1a6, normally expressed in mature Purkinje cells, are inhibited in RORα-deficient mice.

EXTL1 (Exostosin-like 1) down-regulates SHH by binding.
  Evidence (PMID 15614771; Homo sapiens, brain): A study in mice suggests that ext1 proteins might negatively regulate shh signaling by synthesizing hspgs, which sequester the ligand

HHIP (Hedgehog-interacting protein) down-regulates the activity of SHH by binding.
  Evidence (PMID 10050855; Mus musculus): Hip encodes a membrane glycoprotein that binds to all three mammalian hedgehog proteins with an affinity comparable to that of ptc-1. our findings support a model in which hip attenuates hedgehog signalling as a result of binding to hedgehog proteins: a negative regulatory feedback loop established in this way could thus modulate the responses to any hedgehog signal.

SLITRK5 (SLIT and NTRK-like protein 5) down-regulates the activity of SHH by binding.
  Evidence (PMID 34326333; Mus musculus, osteoblast): SLITRK5 interacts with SHH and PTCH1. Mechanistically, SLITRK5 binds to hedgehog ligands via its extracellular domain and interacts with PTCH1 via its intracellular domain. SLITRK5 is present in the primary cilium, and loss of SLITRK5 enhances SMO ciliary enrichment upon SHH stimulation. Thus, SLITRK5 is a negative regulator of hedgehog signaling in osteoblasts that may be attractive as a therapeutic target to enhance bone formation.

N-[(4-chlorophenyl)methyl]-2-[(2R,6S)-5,12-dioxo-2-phenyl-1-oxa-4-azacyclododec-8-en-6-yl]acetamide (chemical) down-regulates SHH by chemical inhibition.
  Evidence (PMID 21679342; Homo sapiens, glioblastoma cell): More recently, robotnikinin was identified as a compound that binds to shh and blocks its ability to induce pathway activity at the level of ptch.
  Evidence (PMID 19151731; Homo sapiens, skin): More recently, robotnikinin was identified as a compound that binds to shh and blocks its ability to induce pathway activity at the level of ptch.

BMP2 (Bone morphogenetic protein 2) represses the expression of SHH by transcriptional regulation (indirect).
  Evidence (PMID 19855020; Homo sapiens): On the other hand, bmp activity negatively regulates shh transcription and a bmp-shh nega-tive-feedback loop serves to confine shh expression during limb development.